Differences in gene expression and metabolite content between ZD and BM in metabolic pathways related to carbohydrate, glutathione, flavonoid and salicylic acid (SA)
Metabolo‐Transcriptomics Analyses Reveal Alfalfa Adaptation to Combined Saline‐Alkali and Low‐Temperature Stress in the Field. Rui Guo, et al. Plant Biotechnol J. 2026 Feb;24(2). PMC12906809, F6

Differences in gene expression and metabolite content between ZD and BM in metabolic pathways related to carbohydrate, glutathione, flavonoid and salicylic acid (SA). (a) Carbohydrate‐related pathway. (b) Glutathione metabolism‐related pathway. (c) Flavonoid metabolism‐related pathway. (d) SA biosynthesis and signalling pathway. In the heatmap, each row represents a gene or metabolite, while the six columns represent ZD and BM from different months. The heatmap in red and blue indicates gene expression abundance, whereas the heatmap in orange and green represents the relative abundance of metabolites. Enzyme annotations: GALM, Galactose mutarotase; GolS2, Galactinol synthase 2; RFS, Raffinose synthase; TPS, Trehalose‐6‐phosphate synthase; AMY, α‐amylase; BAM, β‐amylase; GS, Glutathione synthase; GR, Glutathione reductase; G6PD, Glucose‐6‐phosphate 1‐dehydrogenase; PGD, 6‐phosphogluconate dehydrogenase; GPX, Glutathione peroxidase; CHS, Chalcone synthase; CA4H, Cinnamate‐4‐hydroxylase; CHR, Chalcone reductase; CHI, Chalcone isomerase; PAL, Phenylalanine ammonia‐lyase

Possible Homo sapiens genes, matched automatically to the figure's text: GALM, G6PD, PGD, NPR1
